Il6: innate immunity interactions
Curated in InnateDB. Organism: Mus musculus.

Atf3 physically associates with Il6 promoter (physical association; Il6 DNA). chromatin immunoprecipitation assay, bone marrow macrophage, femur, PMID 24994901
Atf3 physically associates with the Il6 promoter (physical association; Il6 DNA). chromatin immunoprecipitation assay, macrophage, ascites, PMID 24951825
Daxx physically associates with Il6 promoter (physical association; Il6 DNA). chromatin immunoprecipitation assay, peritoneal macrophage, PMID 24550390
Fos physically associates with Il6 promoter (physical association; Fos DNA, Il6 DNA). chromatin immunoprecipitation assay, bone marrow macrophage, femur, PMID 24994901
Foxp1 transcriptionally downregulates the Il6 promoter (transcriptional regulation; Il6 DNA). chromatin immunoprecipitation assay, lung, PMID 20185820
Hdac1 physically associates with Il6 promoter (physical association; Il6 DNA). chromatin immunoprecipitation assay, peritoneal macrophage, PMID 24550390
Jun physically associates with Il6 promoter (physical association; Il6 DNA). chromatin immunoprecipitation assay, bone marrow macrophage, femur, PMID 24994901
Maff physically associates with Il6 promoter (physical association; Il6 DNA). chromatin immunoprecipitation assay, bone marrow macrophage, femur, PMID 24994901
Nfat5 physically associates with Il6 promoter (physical association; Il6 DNA). chromatin immunoprecipitation assay, macrophage, ascites, PMID 25044064
Rela (p65) physically associates with Il6 gene (physical association; Il6 DNA). chromatin immunoprecipitation assay, macrophage, peritoneal macrophage, PMID 23857586
Rela physically associates with Il6 promoter (physical association; Il6 DNA). chromatin immunoprecipitation assay, macrophage, peritoneal macrophage, PMID 24098117
Zfp64 physically associates with the Il6 gene (physical association; Il6 DNA). chromatin immunoprecipitation assay, macrophage, peritoneal macrophage, PMID 23857586